Gmcl1 (MGI:MGI:1345156)
Organism: Mus musculus
Type: Gene Ontology causal activity model

Annotated activities:
- Gmcl1 acts causally upstream of or within spermatogenesis [author statement supported by traceable reference: PMID 11591818]
- Gmcl1 acts causally upstream of or within regulation of DNA-templated transcription [direct assay: PMID 11591818]
- Gmcl1 has protein binding; input Tmpo [physical interaction: PMID 11591818]
- Gmcl1 has protein binding; input Tsg101 [physical interaction: PMID 12927808]
Other statements:
- Gmcl1 (located in nuclear envelope) [direct assay: PMID 10727854]
- Gmcl1 (located in nuclear matrix) [direct assay: PMID 11591818]